glycoursodeoxycholate(in) + glutathione(in) + ATP + H2O = glycoursodeoxycholate(out) + glutathione(out) + ADP + phosphate + H(+)
Rhea reaction RHEA:66416

Left side:
- glycoursodeoxycholate (inside): CHEBI:132030; formula C26H42NO5, charge -1; SMILES C[C@H](CCC(=O)NCC(=O)[O-])[C@H]1CC[C@H]2[C@@H]3[C@@H](O)C[C@@H]4C[C@H](O)CC[C@]4(C)[C@H]3CC[C@]12C
- glutathione [glutathionate(1−)] (inside): CHEBI:57925; formula C10H16N3O6S, charge -1; SMILES [NH3+][C@@H](CCC(=O)N[C@@H](CS)C(=O)NCC(=O)[O-])C(=O)[O-]
- ATP [ATP(4−)]: CHEBI:30616; formula C10H12N5O13P3, charge -4; SMILES Nc1ncnc2c1ncn2[C@@H]1O[C@H](COP(=O)([O-])OP(=O)([O-])OP(=O)([O-])[O-])[C@@H](O)[C@H]1O
- H2O [water]: CHEBI:15377; formula H2O, charge 0; SMILES O
Right side:
- glycoursodeoxycholate (outside): CHEBI:132030; formula C26H42NO5, charge -1; SMILES C[C@H](CCC(=O)NCC(=O)[O-])[C@H]1CC[C@H]2[C@@H]3[C@@H](O)C[C@@H]4C[C@H](O)CC[C@]4(C)[C@H]3CC[C@]12C
- glutathione [glutathionate(1−)] (outside): CHEBI:57925; formula C10H16N3O6S, charge -1; SMILES [NH3+][C@@H](CCC(=O)N[C@@H](CS)C(=O)NCC(=O)[O-])C(=O)[O-]
- ADP [ADP(3−)]: CHEBI:456216; formula C10H12N5O10P2, charge -3; SMILES Nc1ncnc2c1ncn2[C@@H]1O[C@H](COP(=O)([O-])OP(=O)([O-])[O-])[C@@H](O)[C@H]1O
- phosphate [hydrogenphosphate]: CHEBI:43474; formula HO4P, charge -2; SMILES O=P([O-])([O-])O
- H(+) [hydron]: CHEBI:15378; formula H, charge 1; SMILES [H+]
Reaction SMILES (left to right): [H][C@@]12C[C@H](O)CC[C@]1(C)[C@@]1([H])CC[C@@]3(C)[C@@]([H])(CC[C@]3([H])[C@H](C)CCC(=O)NCC(=O)[O-])[C@]1([H])[C@@H](O)C2.[NH3+][C@@H](CCC(=O)N[C@@H](CS)C(=O)NCC(=O)[O-])C(=O)[O-].NC1=NC=NC2=C1N=CN2[C@@H]1O[C@H](COP(=O)([O-])OP(=O)([O-])OP(=O)([O-])[O-])[C@@H](O)[C@H]1O.[H]O[H]>>[H][C@@]12C[C@H](O)CC[C@]1(C)[C@@]1([H])CC[C@@]3(C)[C@@]([H])(CC[C@]3([H])[C@H](C)CCC(=O)NCC(=O)[O-])[C@]1([H])[C@@H](O)C2.[NH3+][C@@H](CCC(=O)N[C@@H](CS)C(=O)NCC(=O)[O-])C(=O)[O-].NC1=NC=NC2=C1N=CN2[C@@H]1O[C@H](COP(=O)([O-])OP(=O)([O-])[O-])[C@@H](O)[C@H]1O.O=P([O-])([O-])O.[H+]
Status: approved, transport across a membrane, chemically balanced.

Enzymes curated in Swiss-Prot (4 proteins, 4 organisms):
- Homo sapiens (Human): ABCC4, ATP-binding cassette sub-family C member 4 (O15439; physiological direction left-to-right; experimental; PMID:16282361)
- Bos taurus (Bovine): ABCC4, ATP-binding cassette sub-family C member 4 (A0AAA9T569; by similarity)
- Mus musculus (Mouse): Abcc4, ATP-binding cassette sub-family C member 4 (E9Q236; physiological direction left-to-right; by similarity)
- Rattus norvegicus (Rat): Abcc4, ATP-binding cassette subfamily C member 4 (F1M3J4; physiological direction left-to-right; by similarity)

Literature: PMID:16282361
